2-hydroxyacyl-CoA lyase 1 (HACL1, UniProt Q9UJ83)

Organism: Homo sapiens
Cofactors: 4 Magnesium, 4 Thiamine pyrophosphate
EC: 4.1.-.-
Copies in the complex: 4

Reactions catalysed:
2-Hydroxyphytanoyl-CoA => Pristanal + Formyl-CoA

Function:
Catalyzes a carbon-carbon cleavage reaction; cleaves a 2-hydroxy-3-methylacyl-CoA into formyl-CoA and a 2-methyl-branched fatty aldehyde.